Reaction: UDP + Delphinidin 3-O-(6''-O-malonyl)-beta-glucoside-3'-O-beta-glucoside + H(+) = UDP-alpha-D-glucose + Delphinidin 3-O-(6-O-malonyl-beta-D-glucoside)
Mass and charge balanced.

The same reaction in each source database:
- ModelSEED: UDP-glucose + Delphinidin 3-O-(6-O-malonyl-beta-D-glucoside) = UDP + Delphinidin 3-O-(6''-O-malonyl)-beta-glucoside-3'-O-beta-glucoside
- ModelSEED: delphinidin 3-O-(6''-O-malonyl)-beta-glucoside + UDP-GLUCOSE = UDP + Delphinidin 3-O-(6''-O-malonyl)-beta-glucoside-3'-O-beta-glucoside
- ModelSEED: UDP-glucose + delphinidin 3-O-(6''-O-malonyl)-beta-glucoside = UDP + Delphinidin 3-O-(6''-O-malonyl)-beta-glucoside-3'-O-beta-glucoside

Names: UDP-glucose:delphinidin 3'-O-beta-D-glucosyltransferase; R07913; UDP-glucose:delphinidin 3-O-(6''-O-malonyl)-beta-D-glucoside 3'-O-glucosyltransferase; RXN-8208.c; delphinidin 3-O-(6''-O-malonyl)-beta-glucoside 3'-O-glucosyltransferase; RXN-8208.c.metaexp.CPD-12575; delphinidin 3,5-di-O-glucoside 3'-O-glucosyltransferase; delphinidin 3',5'-O-glucosyltransferase
EC numbers: 2.4.1.238 (delphinidin 3,5-di-O-glucoside 3'-O-glucosyltransferase); 2.4.1.249 (delphinidin 3',5'-O-glucosyltransferase)
Source identifiers: ModelSEED rxn07703, ModelSEED rxn24690, ModelSEED rxn37349
MetaNetX MNXR198252
